Cd6: innate immunity interactions
Curated in InnateDB. Organism: Mus musculus.

- Cd6 interacts with Lcp2 (physical association). coimmunoprecipitation, CD4-positive, alpha-beta T cell, spleen, PMID 24584089